NAGK (N-acetylglucosamine kinase)
Signalling relations curated in SPIKE. Organism: Homo sapiens.

Upstream: MYC inhibits (-) NAGK by transcription regulation. MYC putative target genes [Zeller 2006, PMID 17093053]
Interacts with: NAGK (Y2H) [PMID 16189514]; NAGK (Y2H) [PMID 16189514]; DACH1 (IP) [PMID 16189514]; CCDC158 (Y2H) [PMID 16189514]; LNX1 (IP) [PMID 16189514, 16713569]; SMAD9 (IP) [PMID 15231748, 16189514]; SMAD2 (Y2H) [PMID 15231748]